MNXR95647: Aminoimidazole riboside kinase

Reaction: 5-amino-1-(5-phospho-beta-D-ribosyl)imidazole (MNXM1105983) + ADP (MNXM40333) = Aminoimidazole-riboside (MNXM147036) + ATP (MNXM3)
Not balanced or not checked.
Compounds:
- 5-amino-1-(5-phospho-beta-D-ribosyl)imidazole (MNXM1105983; chebi:137981), C8H13N3O7P, charge -1, SMILES NC1=C[NH+]=CN1[C@@H]1O[C@H](COP(=O)([O-])[O-])[C@@H](O)[C@H]1O
- ADP (MNXM40333; chebi:456216), C10H12N5O10P2, charge -3, SMILES NC1=NC=NC2=C1N=CN2[C@@H]1O[C@H](COP(=O)([O-])OP(=O)([O-])[O-])[C@@H](O)[C@H]1O
- Aminoimidazole-riboside (MNXM147036; biggM:airs)
- ATP (MNXM3; chebi:30616), C10H12N5O13P3, charge -4, SMILES NC1=NC=NC2=C1N=CN2[C@@H]1O[C@H](COP(=O)([O-])OP(=O)([O-])OP(=O)([O-])[O-])[C@@H](O)[C@H]1O

The same reaction in each source database:
- BiGG AIRSK (Aminoimidazole riboside kinase): ADP C10H12N5O10P2 + 5-amino-1-(5-phospho-D-ribosyl)imidazole + H+ = ATP C10H12N5O13P3 + Aminoimidazole-riboside
